geldanamycin
organism not stated, Comparative Toxicogenomics Database, MeSH C001277

Geldanamycin results in decreased activity of protein:
- ERBB2 (PMID 15254267)
- HSP90AA1 (PMID 12115584)
- TERT (PMID 21520056)

Geldanamycin results in increased degradation of protein:
- RAF1 (PMID 8816498)

Interactions in context:
- geldanamycin promotes the reaction [5-butyl-7-chloro-6-hydroxybenzo(c)quinolizinium results in increased activity of CFTR protein mutant form] (PMID 18230692)
